1-(3-Trifluoromethylphenyl)piperazine
KEGG compound C22745
Also called: TFMPP

Properties
  Formula: C11H13F3N2
  Exact mass: 230.1031
  Mol weight: 230.23

Classification
  Narcotics and psychotropics in Japan [br08308.html] > Narcotics by Cabinet Order Article 1 (163 substances)

Cross-references
  CAS: 15532-75-9
  PubChem: 497620100
